EC 2.1.1.142: cycloartenol 24-C-methyltransferase (BRENDA) (part 1 of 2)
Reaction: S-adenosyl-L-methionine + Cycloartenol = S-adenosyl-L-homocysteine + (24R)-24-methylcycloart-25-en-3beta-ol
Class: Transferases > Transferring one-carbon groups > Methyltransferases
Synonyms: (S)-adenosyl-L-methionine-DELTA24-sterol methyltransferase, (S)-adenosyl-L-methionine:DELTA24(25)-sterol methyltransferase, 24-SMT, DELTA24(25)-sterol methyltransferase, DELTA24-sterol methyltransferase, More, SAM-DELTA24 sterol transmethylase, SMT, SMT protein, SMT1, SMT2, sterol 24-C methyltransferase, sterol C-24 methyltransferase, sterol C-24-methyltransferase, sterol C-methyltransferase, sterol C24-methyltransferase, sterol methyl transferase, sterol methyltransferase, sterol methyltransferase2, zymosterol-24-methyltransferase
MetaCyc pathways: 24-epi-campesterol, fucosterol, and clionasterol biosynthesis (diatoms); ergosterol biosynthesis I; ergosterol biosynthesis II; phytosterol biosynthesis (plants)
KEGG pathways: Biosynthesis of secondary metabolites; Steroid biosynthesis

Mangla, A.T.; Nes, W.D. Sterol C-methyl transferase from Prototheca wickerhamii mechanism, sterol specificity and inhibition (2000), Bioorg. Med. Chem., 8, 925-936.
Organisms: Prototheca wickerhamii
Protein: algae
Reaction and mechanism: S-adenosyl-L-methionine + cycloartenol = S-adenosyl-L-homocysteine + cyclolaudenol (mechanism); S-adenosyl-L-methionine + cycloartenol = S-adenosyl-L-homocysteine + cyclolaudenol (structure-function relationship); S-adenosyl-L-methionine + cycloartenol = S-adenosyl-L-homocysteine + cyclolaudenol (mechanism, S-adenosyl-L-methionine mehtylates the Si face of the 24(25)-double bond with elimination of a hydrogen atom from the pro-Z methyl group at C-25); S-adenosyl-L-methionine + cycloartenol = S-adenosyl-L-homocysteine + cyclolaudenol (kinetic and inhibition mechanism); S-adenosyl-L-methionine + cycloartenol = S-adenosyl-L-homocysteine + cyclolaudenol (steric substrate preferences: 3beta-hydroxy group, planar nucleus, side chain orientated into right-handed structure)
Natural substrates and products: S-adenosyl-L-methionine + cycloartenol -> S-adenosyl-L-homocysteine + (24R)-24-methylcycloart-25-en-3beta-ol; S-adenosyl-L-methionine + cycloartenol -> S-adenosyl-L-homocysteine + cyclolaudenol
Substrates and products: cycloartenol + S-adenosyl-L-methionine -> 24-methylenecycloartanol + S-adenosyl-L-homocysteine; desmosterol + S-adenosyl-L-methionine -> ?; lanosterol + S-adenosyl-L-methionine -> 24-methylene-24,25-dihydrolanosterol + S-adenosyl-L-homocysteine (regiospecific); S-adenosyl-L-methionine + 14alpha-methylzymosterol -> S-adenosyl-L-homocysteine + ?; S-adenosyl-L-methionine + 30,31-dinorcycloartenol -> S-adenosyl-L-homocysteine + ?; S-adenosyl-L-methionine + 31-norcycloartenol -> S-adenosyl-L-homocysteine + ?; S-adenosyl-L-methionine + cholesta-5,20(22)E,24-trienol -> S-adenosyl-L-homocysteine + ?; S-adenosyl-L-methionine + cholesta-5,7,22E,24-tetraenol -> S-adenosyl-L-homocysteine + ?; S-adenosyl-L-methionine + lanosterol -> S-adenosyl-L-homocysteine + ?; S-adenosyl-L-methionine + parkeol -> S-adenosyl-L-homocysteine + ?; S-adenosyl-L-methionine + zymosterol -> S-adenosyl-L-homocysteine + ?
Inhibitors (-): 24(28)-methylenecycloartenol; 25-Azacycloartenol; cyclolaudanol; ergosterol; non-competitive inhibitors are ammonium group substituted for carbon at C25, C24, C23 and C22; overview, diverse substrate and transition state analogues
Ki: overview, diverse substrate and transition state analogues; 0.000002 mM for 25-Azacycloartenol; 0.023 mM for cyclolaudanol; 0.08 mM for ergosterol; 0.085 mM for 24(28)-methylenecycloartenol
KM: overview; 0.028 mM for Cycloartenol; 0.03 mM for Cycloartenol; 0.038 mM for Zymosterol; 0.063 mM for desmosterol; 0.1 mM for cholesta-5,20(22)E,24-trienol; 0.112 mM for cholesta-5,7,22E,24-tetraenol; 0.125 mM for 14alpha-methylzymosterol; 0.176 mM for lanosterol; 0.276 mM for cholesta-5,20(22)E,24-trienol; 0.61 mM for 31-norcycloartenol; 0.8 mM for parkeol; 0.97 mM for 30,31-dinorcycloartenol
Localisation: membrane
Molecular weight: 154000 Da (gel filtration)
pH optimum: 7.5-8 (assay at)
Temperature optimum: 35 °C (assay at)
Application: synthesis (rational drug target design based on structure-function-relation)

Nes, W.D.; Janssen, G.G.; Bergenstrahle, A. Structural requirements for transformation of substrates by the (S)-adenosyl-L-methionine:delta 24(25)-sterol methyl transferase (1991), J. Biol. Chem., 266, 15202-15212.
Organisms: Helianthus annuus
Protein: sunflower
Reaction and mechanism: S-adenosyl-L-methionine + 5alpha-cholesta-8,24-dien-3beta-ol = S-adenosyl-L-homocysteine + 24-methylene-5alpha-cholest-8-en-3beta-ol (mechanism)
Natural substrates and products: zymosterol + S-adenosyl-L-methionine -> fecosterol + S-adenosyl-L-homocysteine
Substrates and products: 14alpha-methylzymosterol + S-adenosyl-L-methionine -> 14alpha-methyl-24-methylenezymosterol + S-adenosyl-L-homocysteine (14alpha-methylzymosterol is 14alpha-methylcholesta-8,24-dien-3beta-ol); 24,25-dehydropollinastanol + S-adenosyl-L-methionine -> ? (24,25-dehydropollinastanol is 14alpha-methyl-9beta,19-cyclo-5alpha-cholest-24-en-3beta-ol); 31-norcycloartenol + S-adenosyl-L-methionine -> 24-methylene-31-norcycloartenol + S-adenosyl-L-homocysteine (31-norcycloartenol is 4,14alpha-dimethyl-9beta,19-cyclo-5alpha-cholest-24-en-3beta-ol); agnosterol + S-adenosyl-L-methionine -> 24-methyleneagnosterol + S-adenosyl-L-homocysteine (agnosterol is 4,4,14alpha-trimethyl-5alpha-cholesta-7(8),9(11),24-trien-3beta-ol); cholesta-5,7,24-trienol + S-adenosyl-L-methionine -> ?; cycloartenol + S-adenosyl-L-methionine -> 24-methylenecycloartanol + S-adenosyl-L-homocysteine (cycloartenol is 4,4,14alpha-trimethyl-9beta,19-cyclo-5alpha-cholest-24-en-3beta-ol); cycloartenol 3-ketone + S-adenosyl-L-methionine -> ? (cycloartenol 3-ketone is 4,4,14alpha-trimethyl-9beta,19-cyclo-5alpha-cholest-24-en-3-one); desmosterol + S-adenosyl-L-methionine -> 24-methylenedesmosterol + S-adenosyl-L-homocysteine (desmosterol is 5alpha-cholesta-5,24-dien-3beta-ol); lanost-24-enol + S-adenosyl-L-methionine -> 24-methylene-lanost-24-erol + S-adenosyl-L-homocysteine (lanost-24-enol is 4,4,14alpha-trimethyl-5alpha-cholesta-9(11),24-dien-3beta-ol); lanosta-7,24-dienol + S-adenosyl-L-methionine -> 24-methylene-lanost-7,24-dienol + S-adenosyl-L-homocysteine (lanosta-7,24-dienol is 4,4,14alpha-trimethyl-5alpha-cholesta-7(8),24-dien-3beta-ol); lanosterol + S-adenosyl-L-methionine -> 24-methylene-24,25-dihydrolanosterol + S-adenosyl-L-homocysteine (lanosterol is 4,4,14alpha-trimethyl-5alpha-cholesta-8,24-dien-3-ol); zymosterol + S-adenosyl-L-methionine -> fecosterol + S-adenosyl-L-homocysteine (zymosterol is 5alpha-cholesta-8,24-dien-3beta-ol)
Metals and ions: no metal ion required
Activators (+): no cofactor requirement
KM: 0.028 mM for lanosterol; 0.032 mM for Cycloartenol; 0.033 mM for 14alpha-methylzymosterol; 0.036 mM for 31-norcycloartenol; 0.043 mM for 24,25-Dehydropollinastanol; 0.063 mM for Zymosterol; 0.067 mM for desmosterol (lanosta-7,24-dienol); 0.125 mM for Cholesta-5,7,24-trienol; 0.13 mM for Agnosterol
Localisation: microsome
Source tissue: embryo
pH optimum: 7.5
pH range: 5.5-10 (slightly active at pH 5.5, no activity at pH 10)

Rahier, A.; Genot, J.C.; Schuber, F.; Benveniste, P.; Narula, A.S. Inhibition of S-adenosyl-L-methionine sterol-C-24-methyltransferase by analogues of a carbocationic ion high-energy intermediate. Structure activity relationships for C-25 heteroatoms (N, As, S) substituted triterpenoid derivatives (1984), J. Biol. Chem., 259, 15215-15223.
Organisms: Zea mays
Protein: corn
Natural substrates and products: cycloartenol + S-adenosyl-L-methionine -> 24-methylenecycloartanol + S-adenosyl-L-homocysteine (cycloartenol is 4,4,14alpha-trimethyl-9beta,19-cyclo-5alpha-cholest-24-en-3beta-ol)
Substrates and products: zymosterol + S-adenosyl-L-methionine -> fecosterol + S-adenosyl-L-homocysteine
Inhibitors (-): (24R)-24-methyl-25,26,27-trisnor-24-dimethylamino-N-oxide cycloartenol; (24R)-24-methyl-25-azacycloartenol; (24R,S)-24-Ethyl-25-azacycloartenol; (24R,S)-24-Methyl-25,26,27-trisnor-24-dimethylamino-N-oxide cycloartenol; (24R,S)-24-Methyl-25,26,27-trisnor-24-dimethylsulfonium cycloartenol iodide; (24R,S)-24-Methyl-25,26,27-trisnor-24-trimethylarsonium cycloartenol iodide; (24R,S)-24-Methyl-25-azacycloartenol; (24S)-24-methyl-25,26,27-trisnor-24-dimethylamino-N-oxide cycloartenol; (24S)-24-methyl-25-azacycloartenol; 23-Azacholesterol; 24-Azacholesterol; 24-Azacycloartanyl acetate; 24-Methyl-25,26,27-trisnor-24-trimethylammonium cycloartenol iodide (24R and 24S isomer); 24-Methyl-25-azacycloartenol (24R and 24S isomer); 24-Oxo-25-azacycloartenol; 25,26,27-Trisnor-24-trimethylammonium cycloartenol iodide; 25-Azacholesterol; 25-Azacycloartenol
Ki: 0.000015 mM for (24R)-24-methyl-25,26,27-trisnor-24-dimethylamino-N-oxide cycloartenol; 0.00002 mM for (24R,S)-24-Methyl-25-azacycloartenol; 0.00002 mM for (24R)-24-methyl-25-azacycloartenol; 0.000025 mM for (24R,S)-24-Methyl-25,26,27-trisnor-24-trimethylarsonium cycloartenol iodide; 0.00003 mM for 25-Azacycloartenol; 0.00003 mM for 24-Azacycloartanyl acetate; 0.00003 mM for (24S)-24-methyl-25-azacycloartenol; 0.000035 mM for 24-Methyl-25,26,27-trisnor-24-trimethylammonium cycloartenol iodide; 0.000035 mM for 25,26,27-Trisnor-24-trimethylammonium cycloartenol iodide; 0.000045 mM for 25-Azacholesterol; 0.000045 mM for (24S)-24-methyl-25,26,27-trisnor-24-dimethylamino-N-oxide cycloartenol; 0.00005 mM for (24R,S)-24-Methyl-25,26,27-trisnor-24-dimethylsulfonium cycloartenol iodide; 0.000085 mM for (24R,S)-24-Ethyl-25-azacycloartenol; 0.00009 mM for 23-Azacholesterol; 0.00017 mM for 24-Oxo-25-azacycloartenol; 0.00018 mM for 24-Azacholesterol
Localisation: microsome
Source tissue: seedling

Shi, J.; Gonzales, R.A.; Bhattacharyya, M.K. Identification and characterization of an S-adenosyl-L-methionine:DELTA24-sterol-C-methyltransferase cDNA from soybean (1996), J. Biol. Chem., 271, 9384-9389.
Organisms: Glycine max
Protein: Q43445 (gene SMT1)
Natural substrates and products: cycloartenol + S-adenosyl-L-methionine -> 24-methylenecycloartanol + S-adenosyl-L-homocysteine; cycloartenol + S-adenosyl-L-methionine -> 24-methylenecycloartanol + S-adenosyl-L-homocysteine (rate-limiting initial step in the conversion of phytosterol); zymosterol + S-adenosyl-L-methionine -> fecosterol + S-adenosyl-L-homocysteine
Source tissue: flower; hypocotyl (etiolated)
Temperature optimum: 30 °C (assay at)
Cloning: expression as FLAG-fusion protein in Escherichia coli, amino acid sequence analysis

Holmberg, N.; Harker, M.; Wallace, A.D.; Clayton, J.C.; Gibbard, C.L.; Safford, R. Co-expression of N-terminal truncated 3-hydroxy-3-methylglutaryl CoA reductase and C24-sterol methyltransferase type 1 in transgenic tobacco enhances carbon flux towards end-product sterols (2003), Plant J., 36, 12-20.
Organisms: Nicotiana tabacum
Natural substrates and products: S-adenosyl-L-methionine + 5alpha-cholesta-8,24-dien-3beta-ol -> S-adenosyl-L-homocysteine + 24-methylene-5alpha-cholest-8-en-3beta-ol (3-hydroxy-3-methylglutaryl CoA reductase and C24-sterol methyltransferase type 1 work in concert to control carbon flux into end-product sterols. Sterol composition can be controlled by the temporal activity of the promoters driving transgene expression)
Cloning: coexpression of the catalytic domain of Hevea brasiliensis 3-hydroxy-3-methylglutaryl CoA reductase and Nicotiana tabacum C24-sterol methyltransferase type 1 in tobacco, under control of both constitutive and seed-specific promoters, resulting in increased accumulation of total sterol in seed tissue by 2.5fold and 2.1fold, respectively
Names used: C24-sterol methyltransferase type 1; SMT1

Zhou, W.; Nes, W.D. Sterol methyltransferase2: purification, properties, and inhibition (2003), Arch. Biochem. Biophys., 420, 18-34.
Organisms: Arabidopsis thaliana
Natural substrates and products: cycloartenol + S-adenosyl-L-methionine -> 24-methylenecycloartanol + S-adenosyl-L-homocysteine (SMT2 has a position-specific substrate specificity for DELTA24(25)-sterols and contains a single active center to catalyze the consecutive C1-transfer activities by substrate reaction channels similar to the fungal SMT1)
Substrates and products: 24(28)-methylenecholest-7-enol + S-adenosyl-L-methionine -> ?; 24(28)-methylenecholesterol + S-adenosyl-L-methionine -> ?; 24(28)-methylenecycloartanol + S-adenosyl-L-methionine -> ?; 24(28)-methylenelanosterol + S-adenosyl-L-methionine -> ?; 24(28)-methylenelophenol + S-adenosyl-L-methionine -> ? (product: a mixture of three stereochemical related products with DELTA24(28)Z-ethylidene, DELTA24(28)-ethylidene and DELTA25(27)-24beta-ethyl side chains); 26,27-dehydrozymosterol + S-adenosyl-L-methionine -> 26-homocholesta-8(9),23(24)E,26(26')-trienol + 26-homocholesta-8(9),26(26')-3beta,24beta-dienol; 31-norcycloartenol + S-adenosyl-L-methionine -> ?; 4alpha-methylfecosterol + S-adenosyl-L-methionine -> ?; 4alpha-methylzymosterol + S-adenosyl-L-methionine -> ?; cholest-7,24-dienol + S-adenosyl-L-methionine -> ?; cycloartenol + S-adenosyl-L-methionine -> 24-methylenecycloartanol + S-adenosyl-L-homocysteine; dehydropollinastanol + S-adenosyl-L-methionine -> ?; desmosterol + S-adenosyl-L-methionine -> ?; fecosterol + S-adenosyl-L-methionine -> ?; no activity with cycloartanol, 3-deoxycycloartenol, or cyclolaudenol; obtusifoliol + S-adenosyl-L-methionine -> ?; zymosterol + S-adenosyl-L-methionine -> fecosterol + S-adenosyl-L-homocysteine
Inhibitors (-): 24(28)-methylenecycloartanol (competitive with cycloartenol); 24beta-methylcycloartanol (competitive with cycloartenol); 25-Azacycloartenol (competitive with cycloartenol or 24(28)-methylenelophenol; noncompetitive); 26,27-dehydrozymosterol (mechanism-based inhibitor, specific covalent modification of SMT2); citrostadienol (competitive with cycloartenol or 24(28)-methylenelophenol); sitosterol (competitive with cycloartenol or 24(28)-methylenelophenol)
Ki: 0.00002 mM for 25-Azacycloartenol (pH 7.5, 35°C, substrate: cycloartenol); 0.045 mM for citrostadienol (pH 7.4, 35°C, substrate: 24(28)-methylenelophenol); 0.049 mM for 26,27-dehydrozymosterol (pH 7.5, 35°C); 0.05 mM for citrostadienol (pH 7.4, 35°C, substrate cycloartenol); 0.15 mM for 24beta-methylcycloartanol (pH 7.4, 35°C, substrate cycloartenol); 0.2 mM for sitosterol (pH 7.5, 35°C, substrate: cycloartenol); 0.207 mM for sitosterol (pH 7.4, 35°C, substrate: 24(28)-methylenelophenol); 0.25 mM for 24(28)-methylene cycloartanol (pH 7.4, 35°C, substrate cycloartenol)
KM: 0.015 mM for 26,27-dehydrozymosterol (pH 7.5, 35°C); 0.016 mM for fecosterol (pH 7.5, 35°C); 0.023 mM for dehydropollinastanol (pH 7.5, 35°C); 0.028 mM for Zymosterol (pH 7.5, 35°C); 0.03 mM for 31-norcycloartenol (pH 7.5, 35°C); 0.03 mM for 24(28)-methylenelophenol (pH 7.5, 35°C); 0.03 mM for 4alpha-methylfecosterol (pH 7.5, 35°C); 0.03 mM for 4alpha-methylzymosterol (pH 7.5, 35°C); 0.03 mM for cholest-7,24-dienol (pH 7.5, 35°C); 0.035 mM for Cycloartenol (pH 7.5, 35°C); 0.035 mM for 24(28)-methylenelanosterol (pH 7.5, 35°C); 0.035 mM for 24(28)-methylenecholest-7-enol (pH 7.5, 35°C); 0.036 mM for 24(28)-methylenecholesterol (pH 7.5, 35°C); 0.038 mM for desmosterol (pH 7.5, 35°C); 0.038 mM for obtusifoliol (pH 7.5, 35°C); 0.04 mM for 24(28)-methylenecycloartanol (pH 7.5, 35°C)
kcat: 0.001 s-1 for 26,27-dehydrozymosterol (pH 7.5, 35°C); 0.01 s-1 for Cycloartenol (pH 7.5, 35°C)
Subunits: tetramer (4 * 40000, SDS-PAGE)
Molecular weight: 40000 Da (4 * 40000, SDS-PAGE); 160000 Da (gel filtration)
Cloning: expression in Escherichia coli
Names used: SMT2; sterol methyltransferase2

Nes, W.D.; Song, Z.; Dennis, A.L.; Zhou, W.; Nam, J.; Miller, M.B. Biosynthesis of phytosterols. Kinetic mechanism for the enzymatic C-methylation of sterols (2003), J. Biol. Chem., 278, 34505-34516.
Organisms: Glycine max
Protein: recombinant enzyme
Substrates and products: S-adenosyl-L-methionine + 24(28)-methylenecycloartanol -> S-adenosyl-L-homocysteine + ?; S-adenosyl-L-methionine + 24(28)-methylenelanosterol -> S-adenosyl-L-homocysteine + ?; S-adenosyl-L-methionine + 24(28)-methylenelophenol -> S-adenosyl-L-homocysteine + ?; S-adenosyl-L-methionine + 24-dehydropollinstanol -> S-adenosyl-L-homocysteine + ?; S-adenosyl-L-methionine + 31-norcycloartenol -> S-adenosyl-L-homocysteine + ?; S-adenosyl-L-methionine + cycloartenol -> S-adenosyl-L-homocysteine + ? (successive C-methylations of the DELTA24 bond occurs at the same active center. The two methylation steps can proceed by a change in chemical mechanism resulting from differences in sterol structure, concerted versus carbocation. The kinetic mechanism remains the same during the consecutive methylation of the DELTA24 bond); S-adenosyl-L-methionine + lanosterol -> S-adenosyl-L-homocysteine + ?; S-adenosyl-L-methionine + parkeol -> S-adenosyl-L-homocysteine + ?; S-adenosyl-L-methionine + zymosterol -> S-adenosyl-L-homocysteine + ?
Inhibitors (-): 24(28)-methylenecycloartanol (competitive with respect to S-adenosyl-L-methionine); 25-Azacycloartenol (noncompetitive inhibitor versus cycloartenol, uncompetitive inhibitor versus S-adenosyl-L-methionine); cyclolaudenol (dead end inhibitor analog, competitive versus cycloartenol, uncompetitive versus S-adenosyl-L-methionine); S-adenosyl-L-homocysteine (noncompetitive with respect to S-adenosyl-L-methionine)
Ki: 0.00004 mM for 25-Azacycloartenol (inhibition versus cycloartenol); 0.0001 mM for 25-Azacycloartenol (inhibition versus S-adenosyl-L-methionine); 0.007 mM for cyclolaudenol (inhibition versus cycloartenol); 0.009 mM for 24(28)-methylene cycloartanol (inhibition versus S-adenosyl-L-methionine); 0.009 mM for cyclolaudenol (inhibition versus S-adenosyl-L-methionine); 0.047 mM for S-adenosyl-L-homocysteine (inhibition versus cycloartenol); 0.056 mM for S-adenosyl-L-homocysteine (inhibition versus S-adenosyl-L-methionine); 0.171 mM for 24(28)-methylene cycloartanol (inhibition versus cycloartenol)
KM: 0.02 mM for 24(28)-methylenelanosterol; 0.022 mM for 24(28)-methylenecycloartanol; 0.027 mM for lanosterol; 0.03 mM for Cycloartenol; 0.03 mM for 24(28)-methylenelophenol; 0.032 mM for 31-norcycloartenol; 0.035 mM for Zymosterol; 0.043 mM for parkeol; 0.045 mM for 24-dehydropollinstanol
Subunits: tetramer (4 * 41500, SDS-PAGE)
Molecular weight: 41500 Da (4 * 41500, SDS-PAGE); 161000 Da (gel filtration)
Purification: recombinant enzyme

Zhou, W.; Song, Z.; Kanagasabai, R.; Liu, J.; Jayasimha, P.; Sinha, A.; Veeramachanemi, P.; Miller, M.B.; Nes, W.D. Mechanism-based enzyme inactivators of phytosterol biosynthesis (2004), Molecules, 9, 185-203.
Organisms: Glycine max
Substrates and products: S-adenosyl-L-methionine + 24(28)-methylenelophenol -> S-adenosyl-L-homocysteine + ?; S-adenosyl-L-methionine + 26,27-dehydrocycloartenol -> S-adenosyl-L-homocysteine + ?; S-adenosyl-L-methionine + cycloartenol -> S-adenosyl-L-homocysteine + ? (the first C1-transfer is 24(28) methylenecycloartenol, SN2-type and non-stop, ternary complex mechanism. The second C1-transfer is a mixture of 24-ethyl olefins, SN2-type and step-wise. Ordered pathway with S-adenosyl-L-methionine binding first)
Inhibitors (-): 24(28)-methylenencycloartanol; 26,27-dehydrocycloartenol; cycloarta-24,26-dienol; neither ergosterol or cholesterol inhibit activity; sitosterol
Ki: 0.017 mM for cycloarta-24,26-dienol; 0.042 mM for 26,27-dehydrocycloartenol; 0.1 mM for sitosterol; 0.171 mM for 24(28)-methylenencycloartanol
KM: 0.01 mM for 26,27-dehydrocycloartenol; 0.022 mM for 24(28)-methylenelophenol; 0.03 mM for Cycloartenol
kcat: 0.00033 s-1 for 26,27-dehydrocycloartenol; 0.001 s-1 for 24(28)-methylenelophenol; 0.01 s-1 for Cycloartenol
Names used: SMT1; sterol methyl transferase

Zhou, W.; Song, Z.; Liu, J.; Miller, M.B.; Nes, W.D. 24-Thiacycloartanol, a potent mechanism-based inactivator of plant sterol methyltransferase (2004), Tetrahedron Lett., 45, 875-878.
Organisms: Glycine max
Substrates and products: S-adenosyl-L-methionine + cycloartenol -> S-adenosyl-L-homocysteine + 24(28)methylene cycloartanol
Inhibitors (-): (3beta24R,S)-24-methyl-24-thionacycloart-3-ol iodide (reversible, non-competitive-type); 24-thiacycloartanol (irreversible)
Ki: 0.000055 mM for (3beta24R,S)-24-methyl-24-thionacycloart-3-ol iodide; 0.002 mM for 24-thiacycloartanol
Names used: sterol methyltransferase

Nes, W.D.; Sinha, A.; Jayasimha, P.; Zhou, W.; Song, Z.; Dennis, A.L. Probing the sterol binding site of soybean sterol methyltransferase by site-directed mutagenesis: functional analysis of conserved aromatic amino acids in Region 1 (2006), Arch. Biochem. Biophys., 448, 23-30.
Organisms: Glycine max
Substrates and products: 24(28)-methylene lophenol + S-adenosyl-L-methionine -> ?; cycloartenol + S-adenosyl-L-methionine -> 24-methylenecycloartanol + S-adenosyl-L-homocysteine; S-adenosyl-L-methionine + cycloartenol -> S-adenosyl-L-homocysteine + (24R)-24-methylcycloart-25-en-3beta-ol
KM: 0.045 mM for Cycloartenol; 0.045 mM for Cycloartenol (wild-type and mutants Y83F and Y83L); 0.05 mM for 24(28)-methylene lophenol (wild-type); 0.05 mM for 24(28)-methylene lophenol (mutant Y83F)
kcat: 0.001 s-1 for 24(28)-methylene lophenol (wild-type); 0.005 s-1 for 24(28)-methylene lophenol (mutant Y83F); 0.01 s-1 for Cycloartenol; 0.01 s-1 for Cycloartenol (wild-type and mutants Y83F and Y83L)
Variants: F82I (continues to catalyze strongly both the first and second C1-transfer activities and generates product sets similar to the control); F82L (first C1-transfer activity is relatively unaffected, loss of the second C1-transfer activity); F85L (first C1-transfer activity is relatively unaffected, loss of the second C1-transfer activity); F91L (first C1-transfer activity reduced from the control activity, loss of the second C1-transfer activity); F93L (first C1-transfer activity reduced from the control activity, loss of the second C1-transfer activity); W87L (first and second C1-transfer activities are greatly reduced from the control activities); Y83F (first C1-transfer activity is relatively unaffected whereas the second C1-transfer activity generates different amounts of product compared to the control); Y83F (Km and kcat, of wild-type enzyme and mutant enzyme are similar for cycloartenol as substrate); Y83L (first C1-transfer activity greatly reduced from the control activity, loss of the second C1-transfer activity); Y83L (Km and kcat, of wild-type enzyme and mutant enzyme are similar for cycloartenol as substrate)
Molecular weight: 160000 Da (wild-type and mutants Y83F and Y83L, gel filtration)
pH optimum: 5.8-8.9
Cloning: overexpression of the pET vector in Escherichia coli BL21(DE3)
Application: degradation (the amino acids of Region 1 provide a tight substrate orientation imposed by hydrophobic interactions between the sterol side chain and the SMT active site contacts and control the production and processing of the transmethylation pathways governed by the first and second C1-transfer activities)
Names used: SMT; sterol methyltransferase

Song, Z.; Nes, W.D. Inactivation of soybean sterol 24-C-methyltransferase by elongated sterol side chains at C26 (2007), Bioorg. Med. Chem. Lett., 17, 5902-5906.
Organisms: Glycine max
Natural substrates and products: cycloartenol + S-adenosyl-L-methionine -> (24S)-24-methylcycloart-25-en-3beta-ol + S-adenosyl-L-homocysteine
Substrates and products: 24,25-dehydro-27-methenyl-cycloartenol + S-adenosyl-L-methionine -> ? (CA-8, i.e. cycloartenol nucleus substrate analogue with double bond at C8, an enzyme inhibitor, is a poor substrate); 24,25-dehydro-27-methylene-cycloartenol + S-adenosyl-L-methionine -> ? (CA-14, i.e. cycloartenol nucleus substrate analogue with double bond at C14, an enzyme inhibitor, is a poor substrate); the SMT from soybean plants is bifunctional, performing methyl transferations to C24 and to C28 of the substrate, the enzyme also converts the inhibitor 24,25-dehydro-27-methenyl-cycloartenol, i.e. cycloartenol nucleus substrate analogue with double bond at C8, to a 24,27-dimethenyl-cycloartenol, CA-11, compound, overview; S-adenosyl-L-methionine + cycloartenol -> S-adenosyl-L-homocysteine + 24-methylenecycloartanol (active-site topography and reaction mechanisms analyzed with substrate analogs)
Cofactors: S-adenosyl-L-methionine
Metals and ions: Mg2+
Inhibitors (-): 24,25-dehydro-27-methenyl-cycloartenol (i.e. cycloartenol nucleus substrate analogue with double bond at C8); 24,25-dehydro-27-methylene-cycloartenol (i.e. cycloartenol nucleus substrate analogue with double bond at C14, non-competitive); 24-dehydrocycloartenol (a mechanism-based inactivator); 24-thiacycloartanol (a mechanism-based inactivator); 26-methenylcycloartenol (pseudo-first-order time-dependent inactivation, less potency of inhibition); 26-methynylcycloartenol (inhibition kinetics non-competitive and time-dependent, less potency of inhibition); Cycloartenol
Ki: inhibition kinetics, overview; 0.002 mM for 24-thiacycloartanol (pH 7.5, 35°C, recombinant enzyme); 0.03 mM for Cycloartenol (natural substrate); 0.042 mM for 24-dehydrocycloartenol (pH 7.5, 35°C, recombinant enzyme); 0.047 mM for 24,25-dehydro-27-methenyl-cycloartenol (pH 7.5, 35°C, recombinant enzyme); 0.047 mM for 26-methenylcycloartenol (rate of inactivation saturable, comparable to values obtained for cycloartenol); 0.067 mM for 24,25-dehydro-27-methylene-cycloartenol (pH 7.5, 35°C, recombinant enzyme)
IC50: 0.067 mM for 26-methynylcycloartenol (co-incubation with 50 microM or 100 microM cycloartenol affords protection against inactivation generating 25% and 45% C-methylation)
KM: kinetics, overview; 0.005 mM for 24,25-dehydro-27-methylene-cycloartenol (pH 7.5, 35°C, recombinant enzyme); 0.03 mM for Cycloartenol (pH 7.5, 35°C, recombinant enzyme)
kcat: 0.00000083 s-1 for 24,25-dehydro-27-methylene-cycloartenol (pH 7.5, 35°C, recombinant enzyme); 0.01 s-1 for Cycloartenol (pH 7.5, 35°C, recombinant enzyme)
Specific activity: C-methylation reaction analyzed with substrate analogs containing a cycloartenol nucleus and a double bond or triple bond attached to C26, mass spectra of enzyme-generated products indicated, time-dependent inhibition kinetics reveals active-site directed process and partitioning to produce novel products
Source tissue: culture supernatant
pH optimum: 7.5 (assay at); 7.5 (inhibition assay at)
Temperature optimum: 35 °C (assay at); 35 °C (inhibition assay at)
Cloning: expressed in Escherichia coli, recombinant protein; expression in Escherichia coli
Purification: partially purified, recombinant protein, SDS-PAGE; recombinant enzyme from Escherichia coli to homogeneity
Names used: the enzyme belongs to a family of sterol 24-C-methyltransferases that perform distinct C1-activities, two different alkylations at C24 or C28, alkylation of the latter affects membrane fluidity; SMT; SMT protein; sterol 24-C methyltransferase

Wang, J.; Liu, J.; Song, Z.; Nes, W.D. Sterol C24-methyltransferase: Mechanistic studies of the C-methylation reaction with 24-fluorocycloartenol (2008), Bioorg. Med. Chem. Lett., 18, 232-235.
Organisms: Glycine max
Protein: isozyme SMT1
Natural substrates and products: cycloartenol + S-adenosyl-L-methionine -> (24S)-24-methylcycloart-25-en-3beta-ol + S-adenosyl-L-homocysteine; S-adenosyl-L-methionine + cycloartenol -> S-adenosyl-L-homocysteine + 24-methylenecycloartanol
Substrates and products: 24-fluorocycloartenol + S-adenosyl-L-methionine -> (24R)-24-methyl-24-fluoro-cycloart-25-en-3beta-ol + S-adenosyl-L-homocysteine (allylic substrate analog); S-adenosyl-L-methionine + 24-fluorocycloartenol -> S-adenosyl-L-homocysteine + ?; S-adenosyl-L-methionine + cycloartenol -> S-adenosyl-L-homocysteine + 24-methylenecycloartanol (fluorine-modified sterol side chains designed to examine the electrophilic nature of the common C-methylation reaction affecting C1 and C2-activities, might retard C-methylation reaction to afford protein alkylation)
Cofactors: S-adenosyl-L-methionine
Metals and ions: Mg2+
Inhibitors (-): 24-bromocycloartenol (competitive; competitive inhibitor relative to cycloartenol; time-dependent inhibition kinetics); 24-fluorocycloartenol (allylic substrate analog, time-dependent inhibition kinetics, consistent with the action of a suicide substrate that irreversibly inactivates the enzyme; competitive, the electron-withdrawing alpha-fluorine substituent suppresses the rate of the C-methylation reaction); 24-thiacycloartenol; 26,27-dehydrocycloartenol
Ki: inhibition kinetics, overview; 0.032 mM for 24-fluorocycloartenol (competitive inhibition, concentration of substrate analogs varied at 5, 15, 25, and 50 microM); 0.032 mM for 24-fluorocycloartenol (pH 7.5, 35°C, versus cycloartenol); 0.036 mM for 24-bromocycloartenol; 0.036 mM for 24-bromocycloartenol (competitive inhibition, concentration of substrate analogs varied at 5, 15, 25, and 50 microM); 0.036 mM for 24-bromocycloartenol (pH 7.5, 35°C, versus cycloartenol)
KM: 0.03 mM for 24-fluorocycloartenol (pH 7.5, 35°C); 0.033 mM for 24-fluorocycloartenol; 0.033 mM for 24-fluorocycloartenol (kinetic mechanism shown)
kcat: 0.0003 s-1 for 24-fluorocycloartenol (pH 7.5, 35°C); 0.00033 s-1 for 24-fluorocycloartenol; 0.01 s-1 for Cycloartenol (pH 7.5, 35°C)
Specific activity: synthesis and kinetic analysis of the fluorinated substrate analog 24-fluorocycloartenol, electron-withdrawing alpha-fluorine substituent suppresses the rate of the C-methylation reaction by one order of magnitude, critical hydride shift of H24 to C25 to afford time-dependent enzyme inactivation prevented by analyzed substrate analog
Localisation: microsome
Source tissue: culture supernatant (heterologously expressed in Escherichia coli)
pH optimum: 7.5 (assay at)
Temperature optimum: 35 °C (assay at); 35 °C (inhibition assay at)
Cloning: expressed in Escherichia coli; expressed in Escherichia coli, critical 24H replaced by a fluorine atome
Purification: partially purified; SDS-PAGE
Names used: SMT; SMT protein; SMT1; sterol 24-C methyltransferase; sterol C-24 methyltransferase

Luo, M.; Tan, K.; Xiao, Z.; Hu, M.; Liao, P.; Chen, K. Cloning and expression of two sterol C-24 methyltransferase genes from upland cotton (Gossypium hirsuturm L.) (2008), J. Genet. Genomics, 35, 357-363.
Organisms: Gossypium hirsutum
Source tissue: cotyledon (weak expression, determined by RT-PCR); fiber (highest expression, determined by RT-PCR); leaf (weak expression, determined by RT-PCR); expression of GhSMT2-1 is 10times higher than expression of GhSMT2-2
Variants: GhSMT2-1 and GhSMT2-2 have high homology with the SMT2 from Arabidopsis thaliana and Nicotiana tabacum. The typical conserved structures characterized by the sterol C-24 methyltransferase, such as region I (LDVGCGVGGPMRAI), region II (IEATCHAP), and region III (YEWGWGQSFHF), are present in both deduced proteins
Molecular weight: 40000 Da (predicted from cDNA)
Names used: GhSMT2-1; GhSMT2-2

Wang, J.; Nes, W.D. Cyclobranol: a substrate for C25-methyl sterol side chains and potent mechanism-based inactivator of plant sterol methyltransferase (2008), Bioorg. Med. Chem. Lett., 18, 3878-3881.
Organisms: Glycine max
Substrates and products: cycloartenol + S-adenosyl-L-methionine -> 24(28)-methylene cycloartanol + S-adenosyl-L-homocysteine; cyclobranol + S-adenosyl-L-methionine -> 9beta-25-methylidene-9,19-cyclolanost-1-ene-1,3-diol + S-adenosyl-L-homocysteine; S-adenosyl-L-methionine + 24-methyl-9,19-cyclolanost-24-en-3-ol -> S-adenosyl-L-homocysteine + 25-methyl-24-methylidene-9,19-cyclolanostan-3-ol (i.e. cyclobranol)
Cofactors: S-adenosyl-L-methionine
Inhibitors (-): 24-methyl-9,19-cyclolanost-24-en-3-ol (i.e. cyclobranol, competitive); cyclobranol (competitive-type inhibitor)
Ki: 0.025 mM for cyclobranol; 0.025 mM for 24-methyl-9,19-cyclolanost-24-en-3-ol
KM: 0.037 mM for 24-methyl-9,19-cyclolanost-24-en-3-ol; 0.087 mM for cyclobranol
kcat: 0.0001 s-1 for cyclobranol
Molecular weight: 43000 Da (SDS-PAGE)
Names used: SMT1; sterol C24-methyltransferase